Smallbone2013 - Yeast metabolic model with linlog rate law (BioModels BIOMD0000000471): Streptomycin biosynthesis
Organism: Saccharomyces cerevisiae S288C
2 reactions.
The model assigns no subsystems; reactions are grouped by the KEGG pathway of their KEGG reaction, so a group may be only a fragment of its pathway.

- ATP + D-glucose <-> ADP + D-glucose 6-phosphate in the cell. hexokinase (D-glucose:ATP), no gene assigned.
- D-glucose 6-phosphate <-> D-glucose 1-phosphate in the cell. phosphoglucomutase, no gene assigned.